Organism: Saccharomyces cerevisiae S288C
Location: Membrane; Multi-pass membrane protein (Potential)
General function: Involved in ATP binding
Specific function: Transporter involved in the uptake of sterol

## Metabolites
Lanosterin; episterol; ergosterol; 24-methylidene-5alpha-cholest-8-en-3beta-ol; lanosterol; zymosterol

## Gene Ontology
Component: integral to membrane; cell part; membrane; membrane part; intrinsic to membrane
Function: primary active transmembrane transporter activity; binding; P-P-bond-hydrolysis-driven transmembrane transporter activity; nucleoside binding; ATPase activity, coupled to transmembrane movement of substances; purine nucleoside binding; pyrophosphatase activity; adenyl nucleotide binding; nucleoside-triphosphatase activity; adenyl ribonucleotide binding; ATPase activity; ATP binding; nucleotide binding; transporter activity; transmembrane transporter activity; active transmembrane transporter activity; catalytic activity; hydrolase activity; hydrolase activity, acting on acid anhydrides; hydrolase activity, acting on acid anhydrides, in phosphorus-containing anhydrides
Process: establishment of localization; transport

## References
PMID 9169870, PMID 7629127, PMID 12077145, PMID 16847258

Protein: ATP-dependent permease PDR11 (PDR11, YIL013C, UniProt P40550)